Organism: Burkholderia mallei (strain SAVP1)

Sub-pathway: 5-aminolevulinate from L-glutamyl-tRNA(Glu)
Step 1 of 2: Glutamyl-tRNA reductase, gene hemA (BMASAVP1_0675), UniProt A1UWC8, EC 1.2.1.70
  (S)-4-amino-5-oxopentanoate + tRNA(Glu) + NADP(+) = L-glutamyl-tRNA(Glu) + NADPH + H(+) [RHEA:12344]
  Function: Catalyzes the NADPH-dependent reduction of glutamyl-tRNA(Glu) to glutamate 1-semialdehyde (GSA).
  Evidence for the pathway: by sequence model
Step 2 of 2: Glutamate-1-semialdehyde 2,1-aminomutase, gene hemL (BMASAVP1_A0768), UniProt A1V1L0, EC 5.4.3.8
  (S)-4-amino-5-oxopentanoate = 5-aminolevulinate [RHEA:14265]
  Cofactors: pyridoxal 5'-phosphate
  Location: Cytoplasm
  Evidence for the pathway: by sequence model

Sub-pathway: coproporphyrinogen-III from 5-aminolevulinate
Step 2 of 4: Porphobilinogen deaminase, gene hemC (BMASAVP1_A2284), UniProt A1V5U0, EC 2.5.1.61
  4 porphobilinogen + H2O = hydroxymethylbilane + 4 NH4(+) [RHEA:13185]
  Cofactors: dipyrromethane
  Function: Tetrapolymerization of the monopyrrole PBG into the hydroxymethylbilane pre-uroporphyrinogen in several discrete steps.
  Evidence for the pathway: by sequence model
Step 4 of 4: Uroporphyrinogen decarboxylase, gene hemE (BMASAVP1_A3349), UniProt A1V8S5, EC 4.1.1.37
  uroporphyrinogen III + 4 H(+) = coproporphyrinogen III + 4 CO2 [RHEA:19865]
  Location: Cytoplasm
  Evidence for the pathway: by sequence model

Sub-pathway: protoporphyrinogen-IX from coproporphyrinogen-III (O2 route)
Step 1 of 1: Oxygen-dependent coproporphyrinogen-III oxidase, gene hemF (BMASAVP1_A1073), UniProt A1V2G0, EC 1.3.3.3
  coproporphyrinogen III + O2 + 2 H(+) = protoporphyrinogen IX + 2 CO2 + 2 H2O [RHEA:18257]
  Cofactors: a divalent metal cation
  Location: Cytoplasm
  Evidence for the pathway: by sequence model

Pathway: protoporphyrin-IX biosynthesis (porphyrin-containing compound metabolism) in Burkholderia mallei (strain SAVP1).
